Automatic matches of the figure's words to Homo sapiens gene names (unchecked): DDR2, DDR1, NFKB1, SSB

Caption: Accumulation of DNA SSB in cardiomyocytes induces persistent activation of DDR and subsequent activation of NF-κB pathway, resulting in increased expressions of inflammatory cytokines. These mechanisms may contribute, at least in part, to increased cardiac inflammation and the progression of pressure overload-induced heart failure.
Paper: DNA single-strand break-induced DNA damage response causes heart failure. Tomoaki Higo, et al. Nat Commun. 2017;8:15104. PMC5413978, F8
Pathway figure: DNA single-strand break-induced DNA damage response causes heart failure
